TP73 (Homo sapiens): relations recorded in PhosphoSitePlus

TP73 has its phosphorylation controlled by ABL1 [PMID 10391249, 10391250, 10391251, 20057499, 25893286]; AURKA [PMID 22340593]; CDK1 [PMID 12676926, 12920125, 15985436, 22002055, 36721000]; CDK2 [PMID 12676926, 12920125, 15985436, 22002055, 36721000]; CDK4 [PMID 12676926, 15985436, 22002055, 36721000]; CDK9 [PMID 12676926, 15985436, 22002055, 36721000]; CHEK1 [PMID 14585975]; CSNK2A2 [PMID 18174154, 18418051, 25379016]; HCK [PMID 17535448]; IKBKB [PMID 21482671]; PLK1 [PMID 18174154, 18418051, 25379016]; PLK2 [PMID 26625870, 26640387]; PRKAA1 [PMID 24874608]; PRKCA [PMID 19158275]; PRKCB [PMID 19158275]; PRKCD [PMID 12097319]; SRC [PMID 17535448].